rlbp1b (ZFIN:ZDB-GENE-040426-1870)
Organism: Danio rerio
Type: Gene Ontology causal activity model

Annotated activities:
- rlbp1b acts causally upstream of or within optokinetic behavior [PMID 18502992]
- rlbp1b acts causally upstream of or within response to light stimulus [PMID 18701683]